Pathway figure: PI3K/Akt/mTOR signaling pathway
Paper: Recent development of ATP-competitive small molecule phosphatidylinostitol-3-kinase inhibitors as anticancer agents. Yu Liu, et al. Oncotarget. 2017 Jan 24;8(4):7181-7200. PMC5351699, F1

Caption: The PI3K/Akt/mTOR signaling pathway. Stimulation of this pathway is commonly triggered by the growth factors (e.g. IGF) or chemokine. Subsequent activation of the lipid PI3K leads to the phosphorylation of PIP2 to PIP3, which activates AKT and PDK1. Besides direct activation by PIP3, Akt could also be activated by PDK1 and mTORC2 (Rictor-mTOR). Then mTORC1 (Raptor-mTOR) was finally activated, which regulates cell growth, glucose and lipid metabolism, autophagy as well as protein synthesis, while mTORC2 regulates cell survival and actin reorganization. Additionally, the pathway is negatively regulated by PTEN.
